sulforaphane
Drosophila melanogaster, Comparative Toxicogenomics Database, MeSH C016766

Sulforaphane results in decreased expression of mRNA:
- Cyp6a2 (PMID 20816911)

Sulforaphane affects the expression of mRNA:
- Cyp6g1 (PMID 20816911)
